NAD(P)H-quinone oxidoreductase subunit 1
KEGG ortholog K05572
Symbol: ndhA
EC: 7.1.1.2

Reactions catalysed:
  Ubiquinone + NADH + H+ + 4 H+ <=> Ubiquinol + NAD+ + 4 H+ (R11945)

Pathways:
  Oxidative phosphorylation (map00190)
  Metabolic pathways (map01100)

Modules:
  NAD(P)H:quinone oxidoreductase, chloroplasts and cyanobacteria (M00145)

Functional classification:
  Enzymes > 7. Translocases > 7.1  Catalysing the translocation of protons > 7.1.1  Linked to oxidoreductase reactions > 7.1.1.2  NADH:ubiquinone reductase (H+-translocating)

Genes in model organisms:
  Arabidopsis thaliana (thale cress): ndhA
  Oryza sativa japonica (Japanese rice): ndhA
  Synechocystis sp. PCC 6803: ndhA

Cross-references:
  COG: COG1005
  GO: 0008137
